MNXR135828: glycerol-3-phosphate acyltransferase (C16:1)

Reaction: Hexadecenoyl-ACP + sn-glycerol 3-phosphate = ACP + 1-hexadec-9-enoyl-sn-glycerol 3-phosphate
Not balanced or not checked.
Compounds:
- Hexadecenoyl-ACP (MNXM162372; seedM:cpd15239)
- sn-glycerol 3-phosphate (MNXM66; chebi:57597), C3H7O6P, charge -2, SMILES O=P([O-])([O-])OC[C@H](O)CO
- ACP (MNXM740696; seedM:cpd11493)
- 1-hexadec-9-enoyl-sn-glycerol 3-phosphate (MNXM91047; biggM:1hdec9eg3p)
EC numbers: 2.3.1.15 (glycerol-3-phosphate 1-O-acyltransferase)

The same reaction in each source database:
- ModelSEED rxn08550 (glycerol-3-phosphate acyltransferase (C16:1); G3PAT161): 2 H+ + Glycerol-3-phosphate + Hexadecenoyl-ACP = ACP + 1-hexadec-9-enoyl-sn-glycerol 3-phosphate
